Data on one enzyme class from the literature (BRENDA)
Reaction: (2E,6E)-farnesyl diphosphate = germacrene C + diphosphate
Substrates and products in Abies grandis: (2E,6E)-farnesyl diphosphate -> germacrene C + diphosphate (product: main products are 12.3% delta-selinene, 17.2% germacrene A, 14.2% germacrene C, 33.2% germacrene B) [Little 2002]
Variants in Abies grandis: D331A (mutation results in main products 24.6% delta-amorphene, 12.9 beta-bisabolene, 22.0% germacrene A) [Little 2002]; D331E (mutation results in main products 16.6% beta-bisabolene, 29.3% germacrene A, 9.3% alpha-bisabolene) [Little 2002]; D475A (mutation results in main products 16.6% beta-bisabolene, 29.1% germacrene A, 8.8% alpha-bisabolene) [Little 2002]; D475E (mutation results in main products 13.4% siberene, 27.4% amorphene, 9.1% beta-bisabolene, 10.9% germacrene A) [Little 2002]; D475N (mutation results in main products 16.8% siberene, 34.7% amorphene, 8.2% beta-bisabolene, 6.8% germacrene A) [Little 2002]; D566N (mutation results in main products 20.6% beta-bisabolene, 29.1% germacrene A, 8.4% alpha-bisabolene) [Little 2002]; H16A (mutation results in main products 2.0% delta-selinene, 19.5% germacrene A, 33.7% germacrene C, 21.9% germacrene B) [Little 2002]; H17A (mutation results in main products 1.5% delta-selinene, 19.8% germacrene A, 34.0% germacrene C, 21.8% germacrene B) [Little 2002]; truncation at residue R11 results in main products 8.7% delta-selinene, 17.7% germacrene A, 21.8% germacrene C, 32.4% germacrene B. Truncation at residue H16 results in main products 1.8% delta-selinene, 17.0% germacrene A, 27.6% germacrene C, 19.7% germacrene B, 18.0% gamma-humulene. Truncation at residue W21 results in main products 23.4% beta-bisabolene, 24.4% germacrene A, 15.2% germacrene C, 4.7% germacrene B, 26.4% gamma-humulene [Little 2002]; R11A (mutation results in main products 2.5% delta-selinene, 18.2% germacrene A, 33.2% germacrene C, 26.5% germacrene B) [Little 2002]; R12A (mutation results in main products 3.4% delta-selinene, 17.7% germacrene A, 35.8% germacrene C, 28.1% germacrene B) [Little 2002]; Y552F (mutation results in main products 9.1% dleta-selinene, 17.0% germacrene A, 22.9% germacrene C, 33.4% germacrene B) [Little 2002]
Cloning in Abies grandis: expression in Escherichia coli [Little 2002]
Purification in Abies grandis: partial [Little 2002]
Substrates and products in Valeriana officinalis: (2E,6E)-farnesyl diphosphate -> germacrene C + diphosphate (product: about 90% of product, plus minor amounts of germacrene A and lesser amounts of two other putative germacrenes, B and D) [Yeo 2013]
Source tissue in Valeriana officinalis: root [Yeo 2013]

Enzyme: EC 4.2.3.60: germacrene C synthase.
Class: Lyases > Carbon-oxygen lyases > Acting on phosphates
Synonyms: sesquiterpene synthase 7, Tps7
MetaCyc pathways: germacrene biosynthesis
Protein in Abies grandis: ag4 (O64404) [Little 2002]
Protein in Valeriana officinalis: TPS7 (L0HLH2) [Yeo 2013]
Names used in Valeriana officinalis: sesquiterpene synthase 7 [Yeo 2013]; Tps7 [Yeo 2013]

References:
[Little 2002] Little, D.B.; Croteau, R.B. Alteration of product formation by directed mutagenesis and truncation of the multiple-product sesquiterpene synthases delta-selinene synthase and gamma-humulene synthase (2002), Arch. Biochem. Biophys., 402, 120-135.
[Yeo 2013] Yeo, Y.; Nybo, S.; Chittiboyina, A.; Weerasooriya, A.; Wang, Y.; Gongora-Castillo, E.; Vaillancourt, B.; Buell, C.; Dellapenna, D.; Celiz, M.; Daniel Jones, A.; Wurtele, E.; Ransom, N.; Dudareva, N.; Shaaban, K.; Tibrewal, N.; Chandra, S.; Smillie, T.; K Functional identification of valerena-1,10-diene synthase, a terpene synthase catalyzing a unique chemical cascade in the biosynthesis of biologically active sesquiterpenes in Valeriana officinalis (2013), J. Biol. Chem., 288, 3163-3173.